Canonical and non-canonical signaling pathways
Role of the Wnt signaling pathway in the complex microenvironment of breast cancer and prospects for therapeutic potential (Review). Meng Xuan Sun, et al. Int J Oncol. 2025 May;66(5). PMC12068849, F1

Schematic diagram of canonical and non-canonical signaling pathways. The primary mechanism of the canonical Wnt/β-catenin signaling pathway is to inhibit the degradation of β-catenin and promote the transcription of TCF/LEF genes. The non-canonical PCP pathway activates RHOA and RAC1 via phosphorylation and stimulates JNK; the non-canonical Ca2+ pathway is activated by PLC, leading to increased Ca2+ concentration and activation of the corresponding pathways. TCF/LEF, T cell factor/lymphoid enhancer-binding factor; PCP, planar cell polarity; PLC, phospholipase C; RHOA, ras homolog family member A; CK, casein kinase; GSK, glycogen synthase kinase; DVL, dishevelled; APC, adenomatous polyposis coli; DAAM, dishevelled associated activator of morphogenesis; LRP, lipoprotein receptor-related protein; ROCK, rho-associated coiled-coil containing protein kinase; CAMKII, calcium/calmodulin-dependent protein kinase II; PKC, protein kinase C; NFAT, nuclear factor of activated T cells; CDC42, cell division cycle 42; TAK, TGF-β-activated kinase; NLK, nemo-like kinase

Text mining of the figure suggests these Homo sapiens genes: LRP5, LRP6, RAC1, GSK3B, APC, RHOA, CDC42, CTNNB1, NLK
